# CNGA1
Class: voltage-gated ion channel
Family: Cyclic nucleotide-regulated channels (CNG)
Genes: human CNGA1; mouse Cnga1; rat Cnga1

Ligands:
Endogenous: cyclic GMP (activator, agonist; pKi 4.1-4.2; human; PMID 12467592, 7530019, 1379636, 7479749, 9512030, 7526403, 9874685)
H-8 (channel blocker, antagonist; pIC50 3.5; rat; PMID 9324234)
L-(cis)-diltiazem (channel blocker, antagonist, non-selective; pKi 4.0; human; high affinity binding requires presence of CNGB subunits; PMID 7682292)
dequalinium (channel blocker, antagonist; pIC50 6.7; human; PMID 12508052)

Rank order of potency: cyclic GMP (EC50 ~ 30 μM) >> cyclic AMP (Human)